Znrf4 (MGI:MGI:1341258)
GO-CAM causal activity model. Organism: Mus musculus.

Other statements:
- Znrf4 (located in cytoplasm) [PMID 10191088]